E4F1
Organism: Homo sapiens
Modification: ubiquitination
Protein name: Transcription factor E4F1

Substrates and sites (the sources may list a subunit or partner of the modifying enzyme):
1. TP53: Lys319 [HPRD, SIGNOR; PMID 17110336]; Lys320 [HPRD; PMID 17110336]; Lys321 [HPRD, SIGNOR; PMID 17110336]